EC 4.3.1.29: D-glucosaminate-6-phosphate ammonia lyase

Reaction catalysed:
- 2-amino-2-deoxy-D-gluconate 6-phosphate = 2-dehydro-3-deoxy-6-phospho-D-gluconate + NH4(+)
Comments:
- The enzyme, from the bacterium Salmonella typhimurium, is involved in the degradation pathway of 2-amino-2-deoxy-D-gluconate.
Class: Lyases (EC 4.-.-.-) > Carbon-nitrogen lyases (EC 4.3.-.-) > Ammonia-lyases (EC 4.3.1.-)
Rhea reactions: 2-amino-2-deoxy-D-gluconate 6-phosphate = 2-dehydro-3-deoxy-6-phospho-D-gluconate + NH4(+) (RHEA:38303)
Cofactors recorded on its proteins: pyridoxal 5'-phosphate (1)

Swiss-Prot proteins (1 in 1 organisms):
- Salmonella typhimurium (strain 14028s / SGSC 2262): dgaE (D0ZLR3)
